Smallbone2013 - Yeast metabolic model with modular rate law, merged with Pritchard 2002 (BioModels BIOMD0000000473): Glycerophospholipid metabolism
Organism: Saccharomyces cerevisiae S288C
10 reactions.
The model assigns no subsystems; reactions are grouped by the KEGG pathway of their KEGG reaction, so a group may be only a fragment of its pathway.

- dihydroxyacetone phosphate + NADH ⇌ glycerol 3-phosphate + NAD in the cell. glycerol-3-phosphate dehydrogenase (NAD), no gene assigned.
- acyl-CoA + glycerol 3-phosphate ⇌ 1-acyl-sn-glycerol 3-phosphate + coenzyme A in the cell. glycerol-3-phosphate/dihydroxyacetone phosphate acyltransferase, no gene assigned.
- 1-acyl-sn-glycerol 3-phosphate + acyl-CoA ⇌ coenzyme A + phosphatidate in the cell. 1-acyl-sn-gylcerol-3-phosphate acyltransferase, no gene assigned.
- CTP + phosphatidate ⇌ CDP-diacylglycerol + diphosphate in the cell. CDP-diacylglycerol synthase, no gene assigned.
- CDP-diacylglycerol + myo-inositol ⇌ 1-phosphatidyl-1D-myo-inositol + CMP in the cell. phosphatidylinositol synthase, no gene assigned.
- CDP-diacylglycerol + L-serine ⇌ CMP + phosphatidyl-L-serine in the cell. phosphatidylserine synthase, no gene assigned.
- phosphatidyl-L-serine ⇌ carbon dioxide + phosphatidylethanolamine in the cell. phosphatidylserine decarboxylase, no gene assigned.
- phosphatidylethanolamine + S-adenosyl-L-methionine ⇌ phosphatidyl-N-methylethanolamine + S-adenosyl-L-homocysteine in the cell. phosphatidylethanolamine methyltransferase, no gene assigned.
- phosphatidyl-N-methylethanolamine + S-adenosyl-L-methionine ⇌ phosphatidyl-N,N-dimethylethanolamine + S-adenosyl-L-homocysteine in the cell. phospholipid methyltransferase, no gene assigned.
- phosphatidyl-N,N-dimethylethanolamine + S-adenosyl-L-methionine ⇌ phosphatidylcholine + S-adenosyl-L-homocysteine in the cell. phospholipid methyltransferase, no gene assigned.